Pathway: Steroid hormone biosynthesis - Homo sapiens (human) (part 2 of 2)
KEGG pathway hsa00140
Organism: Homo sapiens (human) (Eukaryotes > Animals > Mammals > Primates)

[Further reactions]
17alpha,20alpha-Dihydroxycholesterol => 4-Methylpentanal + 17alpha-Hydroxypregnenolone. 17alpha,20alpha-Dihydroxycholesterol + 2 Oxygen + 4 H+ + 4 Reduced adrenal ferredoxin <=> 17alpha-Hydroxypregnenolone + 4-Methylpentanal + 3 H2O + 4 Oxidized adrenal ferredoxin (R04676, EC 1.14.15.6). Catalysed by cholesterol monooxygenase (side-chain-cleaving): CYP11A1.
Progesterone => 20alpha-Hydroxy-4-pregnen-3-one. 20alpha-Hydroxy-4-pregnen-3-one + NAD+ <=> Progesterone + NADH + H+ (R02207, EC 1.1.1.149). Catalysed by 20alpha/3alpha-hydroxysteroid dehydrogenase / dihydrodiol dehydrogenase: AKR1C1.
Progesterone => 5alpha-Pregnane-3,20-dione. 5alpha-Pregnane-3,20-dione + NADP+ <=> Progesterone + NADPH + H+ (R02208, EC 1.3.1.22). Catalysed by 3-oxo-5-alpha-steroid 4-dehydrogenase 1: SRD5A1; 3-oxo-5-alpha-steroid 4-dehydrogenase 2: SRD5A2; 3-oxo-5-alpha-steroid 4-dehydrogenase 3 / polyprenol reductase: SRD5A3.
5alpha-Pregnane-3,20-dione => Allopregnanolone. 5alpha-Pregnane-3,20-dione + NADPH + H+ <=> Allopregnanolone + NADP+ (R08957, EC 1.1.1.213). Catalysed by 3alpha-hydroxysteroid 3-dehydrogenase: AKR1C1, AKR1C2; aldo-keto reductase family 1 member C3: AKR1C8, AKR1C3.
Allopregnanolone => 5alpha-Pregnane-3alpha,20alpha-diol. 5alpha-Pregnane-3alpha,20alpha-diol + NADP+ <=> Allopregnanolone + NADPH + H+ (R08959, EC 1.1.1.149). Catalysed by 20alpha/3alpha-hydroxysteroid dehydrogenase / dihydrodiol dehydrogenase: AKR1C1.
Allopregnanolone => 5alpha-Pregnane-3alpha,17alpha-diol-20-one. Allopregnanolone + [Reduced NADPH---hemoprotein reductase] + Oxygen <=> 5alpha-Pregnane-3alpha,17alpha-diol-20-one + [Oxidized NADPH---hemoprotein reductase] + H2O (R13213, EC 1.14.14.19). Catalysed by steroid 17alpha-monooxygenase / 17alpha-hydroxyprogesterone deacetylase: CYP17A1.
5alpha-Pregnane-3,20-dione => 5alpha-Pregnan-20alpha-ol-3-one. 5alpha-Pregnan-20alpha-ol-3-one + NADP+ <=> 5alpha-Pregnane-3,20-dione + NADPH + H+ (R08958, EC 1.1.1.149). Catalysed by 20alpha/3alpha-hydroxysteroid dehydrogenase / dihydrodiol dehydrogenase: AKR1C1.
5alpha-Pregnan-20alpha-ol-3-one => 5alpha-Pregnane-3alpha,20alpha-diol. 5alpha-Pregnan-20alpha-ol-3-one + NADPH + H+ <=> 5alpha-Pregnane-3alpha,20alpha-diol + NADP+ (R08960, EC 1.1.1.213). Catalysed by 3alpha-hydroxysteroid 3-dehydrogenase: AKR1C1, AKR1C2; aldo-keto reductase family 1 member C3: AKR1C8, AKR1C3.
5alpha-Pregnane-3,20-dione => 5alpha-Pregnan-17alpha-ol-3,20-dione. 5alpha-Pregnane-3,20-dione + [Reduced NADPH---hemoprotein reductase] + Oxygen <=> 5alpha-Pregnan-17alpha-ol-3,20-dione + [Oxidized NADPH---hemoprotein reductase] + H2O (R13212, EC 1.14.14.19). Catalysed by steroid 17alpha-monooxygenase / 17alpha-hydroxyprogesterone deacetylase: CYP17A1.
Progesterone => 20alpha-Hydroxy-4-pregnen-3-one. 20alpha-Hydroxy-4-pregnen-3-one + NADP+ <=> Progesterone + NADPH + H+ (R02209, EC 1.1.1.149). Catalysed by 20alpha/3alpha-hydroxysteroid dehydrogenase / dihydrodiol dehydrogenase: AKR1C1.
Progesterone <=> 5beta-Pregnane-3,20-dione. 5beta-Pregnane-3,20-dione + Acceptor <=> Progesterone + Reduced acceptor (R02215, EC 1.3.99.6). Catalysed by 3-oxo-5-beta-steroid 4-dehydrogenase: AKR1D1.
5beta-Pregnane-3,20-dione => Pregnanolone. Pregnanolone + NAD+ <=> 5beta-Pregnane-3,20-dione + NADH + H+ (R04845, EC 1.1.1.50). Catalysed by 3alpha-hydroxysteroid 3-dehydrogenase / chlordecone reductase: AKR1C4.
5beta-Pregnane-3,20-dione => Pregnanolone. Pregnanolone + NADP+ <=> 5beta-Pregnane-3,20-dione + NADPH + H+ (R04846, EC 1.1.1.50). Catalysed by 3alpha-hydroxysteroid 3-dehydrogenase / chlordecone reductase: AKR1C4.
Progesterone => 11beta-Hydroxyprogesterone. Progesterone + 2 Reduced ferredoxin + Oxygen + 2 H+ <=> 11beta-Hydroxyprogesterone + 2 Oxidized ferredoxin + H2O (R02218, EC 1.14.15.4). Catalysed by steroid 11beta-monooxygenase: CYP11B1; steroid 11beta-monooxygenase / corticosterone 18-monooxygenase: CYP11B2.
11beta-Hydroxyprogesterone => Corticosterone. 11beta-Hydroxyprogesterone + [Reduced NADPH---hemoprotein reductase] + Oxygen <=> Corticosterone + [Oxidized NADPH---hemoprotein reductase] + H2O (R03849, EC 1.14.14.16). Catalysed by steroid 21-monooxygenase: CYP21A2.
Corticosterone => 11-Dehydrocorticosterone. Corticosterone + NAD+ <=> 11-Dehydrocorticosterone + NADH + H+ (R03847, EC 1.1.1.-). Catalysed by corticosteroid 11-beta-dehydrogenase isozyme 2: HSD11B2.
21-Hydroxy-5beta-pregnane-3,11,20-trione => 3alpha,21-Dihydroxy-5beta-pregnane-11,20-dione. 3alpha,21-Dihydroxy-5beta-pregnane-11,20-dione + NAD+ <=> 21-Hydroxy-5beta-pregnane-3,11,20-trione + NADH + H+ (R04842, EC 1.1.1.50). Catalysed by 3alpha-hydroxysteroid 3-dehydrogenase / chlordecone reductase: AKR1C4.
21-Hydroxy-5beta-pregnane-3,11,20-trione => 3alpha,21-Dihydroxy-5beta-pregnane-11,20-dione. 3alpha,21-Dihydroxy-5beta-pregnane-11,20-dione + NADP+ <=> 21-Hydroxy-5beta-pregnane-3,11,20-trione + NADPH + H+ (R04843, EC 1.1.1.50). Catalysed by 3alpha-hydroxysteroid 3-dehydrogenase / chlordecone reductase: AKR1C4.
Corticosterone => 11-Dehydrocorticosterone. Corticosterone + NADP+ <=> 11-Dehydrocorticosterone + NADPH + H+ (R03848, EC 1.1.1.146). Catalysed by corticosteroid 11-beta-dehydrogenase isozyme 1: HSD11B1, HSD11B1L.
11beta-Hydroxyprogesterone => 21-Deoxycortisol. 21-Deoxycortisol + [Oxidized NADPH---hemoprotein reductase] + H2O <=> 11beta-Hydroxyprogesterone + [Reduced NADPH---hemoprotein reductase] + Oxygen (R04852, EC 1.14.14.19). Catalysed by steroid 17alpha-monooxygenase / 17alpha-hydroxyprogesterone deacetylase: CYP17A1.
Progesterone => 5beta-Pregnane-3,20-dione. Progesterone + NADPH + H+ <=> 5beta-Pregnane-3,20-dione + NADP+ (R02219, EC 1.3.1.3). Catalysed by 3-oxo-5-beta-steroid 4-dehydrogenase: AKR1D1.
Dehydroepiandrosterone => Dehydroepiandrosterone sulfate. 3'-Phosphoadenylyl sulfate + Dehydroepiandrosterone <=> Adenosine 3',5'-bisphosphate + Dehydroepiandrosterone sulfate (R03405, EC 2.8.2.2). Catalysed by alcohol sulfotransferase: SULT2B1.
Dehydroepiandrosterone sulfate => Dehydroepiandrosterone. Dehydroepiandrosterone sulfate + H2O <=> Dehydroepiandrosterone + Sulfate (R03404, EC 3.1.6.2). Catalysed by steryl-sulfatase: STS.
Dehydroepiandrosterone => Androstenediol. Androstenediol + NAD+ <=> Dehydroepiandrosterone + NADH + H+ (R03406, EC 1.1.1.51). Catalysed by aldo-keto reductase family 1 member C3: AKR1C8, AKR1C3.
Androstenediol => Testosterone. Testosterone + H+ + NADH <=> Androstenediol + NAD+ (R02499, EC 1.1.1.145, 5.3.3.1). Catalysed by 3beta-hydroxy-Delta5-steroid dehydrogenase / steroid Delta-isomerase: HSD3B1, HSD3B2.
Testosterone => 5beta-Dihydrotestosterone. 5beta-Dihydrotestosterone + NADP+ <=> Testosterone + NADPH + H+ (R02498, EC 1.3.1.3). Catalysed by 3-oxo-5-beta-steroid 4-dehydrogenase: AKR1D1.
Testosterone => 19-Hydroxytestosterone. Testosterone + [Reduced NADPH---hemoprotein reductase] + Oxygen <=> 19-Hydroxytestosterone + [Oxidized NADPH---hemoprotein reductase] + H2O (R02501, EC 1.14.14.14). Catalysed by aromatase: CYP19A1.
19-Hydroxytestosterone => 19-Oxotestosterone. 19-Hydroxytestosterone + [Reduced NADPH---hemoprotein reductase] + Oxygen <=> 19-Oxotestosterone + [Oxidized NADPH---hemoprotein reductase] + 2 H2O (R04761, EC 1.14.14.14). Catalysed by aromatase: CYP19A1.
19-Oxotestosterone => Estradiol-17beta. 19-Oxotestosterone + Oxygen + [Reduced NADPH---hemoprotein reductase] <=> Estradiol-17beta + Formate + [Oxidized NADPH---hemoprotein reductase] + H2O (R03087, EC 1.14.14.14). Catalysed by aromatase: CYP19A1.
Estradiol-17beta <=> Estrone. Estradiol-17beta + NAD+ <=> Estrone + NADH + H+ (R02352, EC 1.1.1.51, 1.1.1.62). Catalysed by 17beta-estradiol 17-dehydrogenase: HSD17B1; aldo-keto reductase family 1 member C3: AKR1C8, AKR1C3; 17beta-estradiol 17-dehydrogenase / very-long-chain 3-oxoacyl-CoA reductase: HSD17B12; 17beta-estradiol 17-dehydrogenase / 3alpha(17beta)-hydroxysteroid dehydrogenase (NAD+): HSD17B2; 17beta-estradiol 17-dehydrogenase / all-trans-retinol dehydrogenase (NAD+) / 3alpha(17beta)-hydroxysteroid dehydrogenase (NAD+): HSD17B6; 17beta-estradiol 17-dehydrogenase / 3alpha(17beta)-hydroxysteroid dehydrogenase (NAD+) / 3-oxoacyl-[acyl-carrier protein] reductase alpha subunit: HSD17B8; 17beta-estradiol 17-dehydrogenase / 3beta-hydroxysteroid 3-dehydrogenase: HSD17B7.
Estrone => 2-Hydroxyestrone. Estrone + H+ + Oxygen + NADH <=> 2-Hydroxyestrone + NAD+ + H2O (R02354, EC 1.14.14.1). Catalysed by cytochrome P450 family 1 subfamily A1: CYP1A1 (1543).
2-Hydroxyestrone => 2-Methoxyestrone. 2-Hydroxyestrone + S-Adenosyl-L-methionine <=> 2-Methoxyestrone + S-Adenosyl-L-homocysteine (R04762, EC 2.1.1.6). Catalysed by catechol O-methyltransferase: TOMT (120356740), COMT (1312), LRTOMT (220074).
2-Methoxyestrone => 2-Methoxyestrone 3-glucuronide. 2-Methoxyestrone + UDP-glucuronate <=> 2-Methoxyestrone 3-glucuronide + UDP (R04353, EC 2.4.1.17). Catalysed by glucuronosyltransferase: UGT2B11, UGT2A1, UGT2B28, UGT1A10, UGT1A8, UGT1A7, UGT1A6, UGT1A5, UGT1A9, UGT1A4, UGT1A1, UGT1A3, UGT2A2, UGT2B4, UGT2B7, UGT2B10, UGT2B15, UGT2B17, UGT2A3.
Estrone => 2-Hydroxyestrone. Estrone + H+ + Oxygen + NADPH <=> 2-Hydroxyestrone + NADP+ + H2O (R02355, EC 1.14.14.1). Catalysed by cytochrome P450 family 1 subfamily A1: CYP1A1.
Estrone => 16alpha-Hydroxyestrone. Estrone + H+ + Oxygen + NADPH <=> 16alpha-Hydroxyestrone + NADP+ + H2O (R02356, EC 1.14.14.1, 1.14.14.-). Catalysed by cytochrome P450 family 3 subfamily A: CYP3A7 (1551), CYP3A4 (1576), CYP3A5 (1577).
Estrone => Estrone glucuronide. Estrone + UDP-glucuronate <=> Estrone glucuronide + UDP (R02358, EC 2.4.1.17). Catalysed by glucuronosyltransferase: UGT2B11, UGT2A1, UGT2B28, UGT1A10, UGT1A8, UGT1A7, UGT1A6, UGT1A5, UGT1A9, UGT1A4, UGT1A1, UGT1A3, UGT2A2, UGT2B4, UGT2B7, UGT2B10, UGT2B15, UGT2B17, UGT2A3.
Estradiol-17beta <=> Estrone. Estradiol-17beta + NADP+ <=> Estrone + NADPH + H+ (R02353, EC 1.1.1.51, 1.1.1.62). Catalysed by 17beta-estradiol 17-dehydrogenase: HSD17B1; aldo-keto reductase family 1 member C3: AKR1C8, AKR1C3; 17beta-estradiol 17-dehydrogenase / very-long-chain 3-oxoacyl-CoA reductase: HSD17B12; 17beta-estradiol 17-dehydrogenase / 3alpha(17beta)-hydroxysteroid dehydrogenase (NAD+): HSD17B2; 17beta-estradiol 17-dehydrogenase / all-trans-retinol dehydrogenase (NAD+) / 3alpha(17beta)-hydroxysteroid dehydrogenase (NAD+): HSD17B6; 17beta-estradiol 17-dehydrogenase / 3alpha(17beta)-hydroxysteroid dehydrogenase (NAD+) / 3-oxoacyl-[acyl-carrier protein] reductase alpha subunit: HSD17B8; 17beta-estradiol 17-dehydrogenase / 3beta-hydroxysteroid 3-dehydrogenase: HSD17B7.
Estradiol-17beta => 2-Hydroxyestradiol. Estradiol-17beta + H+ + Oxygen + NADH <=> 2-Hydroxyestradiol + NAD+ + H2O (R03088, EC 1.14.14.1). Catalysed by cytochrome P450 family 1 subfamily B1: CYP1B1 (1545).
2-Hydroxyestradiol => 2-Methoxy-17beta-estradiol. 2-Hydroxyestradiol + S-Adenosyl-L-methionine <=> 2-Methoxy-17beta-estradiol + S-Adenosyl-L-homocysteine (R04764, EC 2.1.1.6). Catalysed by catechol O-methyltransferase: TOMT, COMT, LRTOMT.
2-Methoxy-17beta-estradiol => 2-Methoxy-estradiol-17beta 3-glucuronide. 2-Methoxy-17beta-estradiol + UDP-glucuronate <=> 2-Methoxy-estradiol-17beta 3-glucuronide + UDP (R04354, EC 2.4.1.17). Catalysed by glucuronosyltransferase: UGT2B11, UGT2A1, UGT2B28, UGT1A10, UGT1A8, UGT1A7, UGT1A6, UGT1A5, UGT1A9, UGT1A4, UGT1A1, UGT1A3, UGT2A2, UGT2B4, UGT2B7, UGT2B10, UGT2B15, UGT2B17, UGT2A3.
Estradiol-17beta => Estriol. Estradiol-17beta + H+ + Oxygen + NADPH <=> Estriol + NADP+ + H2O (R03089, EC 1.14.14.1). Catalysed by cytochrome P450 family 1 subfamily A1: CYP1A1.
Estriol <=> 16alpha-Hydroxyestrone. Estriol + NAD+ <=> 16alpha-Hydroxyestrone + NADH + H+ (R04681, EC 1.1.1.62). Catalysed by 17beta-estradiol 17-dehydrogenase: HSD17B1; 17beta-estradiol 17-dehydrogenase / very-long-chain 3-oxoacyl-CoA reductase: HSD17B12; 17beta-estradiol 17-dehydrogenase / 3alpha(17beta)-hydroxysteroid dehydrogenase (NAD+): HSD17B2; 17beta-estradiol 17-dehydrogenase / all-trans-retinol dehydrogenase (NAD+) / 3alpha(17beta)-hydroxysteroid dehydrogenase (NAD+): HSD17B6; 17beta-estradiol 17-dehydrogenase / 3alpha(17beta)-hydroxysteroid dehydrogenase (NAD+) / 3-oxoacyl-[acyl-carrier protein] reductase alpha subunit: HSD17B8; 17beta-estradiol 17-dehydrogenase / 3beta-hydroxysteroid 3-dehydrogenase: HSD17B7.
Estriol <=> 16alpha-Hydroxyestrone. Estriol + NADP+ <=> 16alpha-Hydroxyestrone + NADPH + H+ (R04682, EC 1.1.1.62). Catalysed by 17beta-estradiol 17-dehydrogenase: HSD17B1; 17beta-estradiol 17-dehydrogenase / very-long-chain 3-oxoacyl-CoA reductase: HSD17B12; 17beta-estradiol 17-dehydrogenase / 3alpha(17beta)-hydroxysteroid dehydrogenase (NAD+): HSD17B2; 17beta-estradiol 17-dehydrogenase / all-trans-retinol dehydrogenase (NAD+) / 3alpha(17beta)-hydroxysteroid dehydrogenase (NAD+): HSD17B6; 17beta-estradiol 17-dehydrogenase / 3alpha(17beta)-hydroxysteroid dehydrogenase (NAD+) / 3-oxoacyl-[acyl-carrier protein] reductase alpha subunit: HSD17B8; 17beta-estradiol 17-dehydrogenase / 3beta-hydroxysteroid 3-dehydrogenase: HSD17B7.
Estriol => 16-Glucuronide-estriol. UDP-glucuronate + Estriol <=> UDP + 16-Glucuronide-estriol (R04683, EC 2.4.1.17). Catalysed by glucuronosyltransferase: UGT2B11, UGT2A1, UGT2B28, UGT1A10, UGT1A8, UGT1A7, UGT1A6, UGT1A5, UGT1A9, UGT1A4, UGT1A1, UGT1A3, UGT2A2, UGT2B4, UGT2B7, UGT2B10, UGT2B15, UGT2B17, UGT2A3.
Estradiol-17beta => 2-Hydroxyestradiol. Estradiol-17beta + H+ + Oxygen + NADPH <=> 2-Hydroxyestradiol + NADP+ + H2O (R03090, EC 1.14.14.1). Catalysed by cytochrome P450 family 1 subfamily B1: CYP1B1.
Estradiol-17beta => Estradiol-17beta 3-glucuronide. Estradiol-17beta + UDP-glucuronate <=> Estradiol-17beta 3-glucuronide + UDP (R03091, EC 2.4.1.17). Catalysed by glucuronosyltransferase: UGT2B11, UGT2A1, UGT2B28, UGT1A10, UGT1A8, UGT1A7, UGT1A6, UGT1A5, UGT1A9, UGT1A4, UGT1A1, UGT1A3, UGT2A2, UGT2B4, UGT2B7, UGT2B10, UGT2B15, UGT2B17, UGT2A3.
Testosterone => Testosterone glucuronide. Testosterone + UDP-glucuronate <=> Testosterone glucuronide + UDP (R02502, EC 2.4.1.17). Catalysed by glucuronosyltransferase: UGT2B11, UGT2A1, UGT2B28, UGT1A10, UGT1A8, UGT1A7, UGT1A6, UGT1A5, UGT1A9, UGT1A4, UGT1A1, UGT1A3, UGT2A2, UGT2B4, UGT2B7, UGT2B10, UGT2B15, UGT2B17, UGT2A3.
Dehydroepiandrosterone => Androstenediol. Androstenediol + NADP+ <=> Dehydroepiandrosterone + NADPH + H+ (R03407, EC 1.1.1.51). Catalysed by aldo-keto reductase family 1 member C3: AKR1C8, AKR1C3.
Dehydroepiandrosterone <=> 16alpha-Hydroxydehydroepiandrosterone. Dehydroepiandrosterone + H+ + Oxygen + NADPH <=> 16alpha-Hydroxydehydroepiandrosterone + NADP+ + H2O (R03408, EC 1.14.14.1, 1.14.14.-). Catalysed by cytochrome P450 family 1 subfamily A1: CYP1A1; cytochrome P450 family 1 subfamily A2: CYP1A2 (1544); cytochrome P450 family 2 subfamily E1: CYP2E1 (1571); cytochrome P450 family 3 subfamily A: CYP3A7, CYP3A4, CYP3A5; cytochrome P450 family 3 subfamily A7: CYP3A7-CYP3A51P (100861540), CYP3A7.
16alpha-Hydroxydehydroepiandrosterone => 16alpha-Hydroxyandrost-4-ene-3,17-dione. 16alpha-Hydroxyandrost-4-ene-3,17-dione + H+ + NADH <=> 16alpha-Hydroxydehydroepiandrosterone + NAD+ (R04678, EC 1.1.1.145, 5.3.3.1). Catalysed by 3beta-hydroxy-Delta5-steroid dehydrogenase / steroid Delta-isomerase: HSD3B1, HSD3B2.
Dehydroepiandrosterone => 7alpha-Hydroxydehydroepiandrosterone. Dehydroepiandrosterone + Oxygen + [Reduced NADPH---hemoprotein reductase] <=> 7alpha-Hydroxydehydroepiandrosterone + [Oxidized NADPH---hemoprotein reductase] + H2O (R08961, EC 1.14.14.23). Catalysed by cholesterol 7alpha-monooxygenase: CYP7A1 (1581).
Aldosterone => 11beta,21-Dihydroxy-3,20-oxo-5beta-pregnan-18-al. 11beta,21-Dihydroxy-3,20-oxo-5beta-pregnan-18-al + NADP+ <=> Aldosterone + NADPH + H+ (R03713, EC 1.3.1.3). Catalysed by 3-oxo-5-beta-steroid 4-dehydrogenase: AKR1D1.
11beta,21-Dihydroxy-3,20-oxo-5beta-pregnan-18-al => 3alpha,11beta,21-Trihydroxy-20-oxo-5beta-pregnan-18-al. 3alpha,11beta,21-Trihydroxy-20-oxo-5beta-pregnan-18-al + NAD+ <=> 11beta,21-Dihydroxy-3,20-oxo-5beta-pregnan-18-al + NADH + H+ (R04835, EC 1.1.1.50). Catalysed by 3alpha-hydroxysteroid 3-dehydrogenase / chlordecone reductase: AKR1C4.
11beta,21-Dihydroxy-3,20-oxo-5beta-pregnan-18-al => 3alpha,11beta,21-Trihydroxy-20-oxo-5beta-pregnan-18-al. 3alpha,11beta,21-Trihydroxy-20-oxo-5beta-pregnan-18-al + NADP+ <=> 11beta,21-Dihydroxy-3,20-oxo-5beta-pregnan-18-al + NADPH + H+ (R04836, EC 1.1.1.50). Catalysed by 3alpha-hydroxysteroid 3-dehydrogenase / chlordecone reductase: AKR1C4.
Cortisone => 17alpha,21-Dihydroxy-5beta-pregnane-3,11,20-trione. 17alpha,21-Dihydroxy-5beta-pregnane-3,11,20-trione + NADP+ <=> Cortisone + NADPH + H+ (R02893, EC 1.3.1.3). Catalysed by 3-oxo-5-beta-steroid 4-dehydrogenase: AKR1D1.
17alpha,21-Dihydroxy-5beta-pregnane-3,11,20-trione => Tetrahydrocortisone. Tetrahydrocortisone + NAD+ <=> 17alpha,21-Dihydroxy-5beta-pregnane-3,11,20-trione + NADH + H+ (R04829, EC 1.1.1.50). Catalysed by 3alpha-hydroxysteroid 3-dehydrogenase / chlordecone reductase: AKR1C4.
17alpha,21-Dihydroxy-5beta-pregnane-3,11,20-trione => Tetrahydrocortisone. Tetrahydrocortisone + NADP+ <=> 17alpha,21-Dihydroxy-5beta-pregnane-3,11,20-trione + NADPH + H+ (R04830, EC 1.1.1.50). Catalysed by 3alpha-hydroxysteroid 3-dehydrogenase / chlordecone reductase: AKR1C4.
Estrone 3-sulfate => Estrone. 3'-Phosphoadenylyl sulfate + Estrone <=> Adenosine 3',5'-bisphosphate + Estrone 3-sulfate (R02350, EC 2.8.2.4). Catalysed by estrone sulfotransferase: SULT1E1 (6783).
11beta,21-Dihydroxy-5beta-pregnane-3,20-dione => Tetrahydrocorticosterone. Tetrahydrocorticosterone + NAD+ <=> 11beta,21-Dihydroxy-5beta-pregnane-3,20-dione + NADH + H+ (R04837, EC 1.1.1.50). Catalysed by 3alpha-hydroxysteroid 3-dehydrogenase / chlordecone reductase: AKR1C4.
Tetrahydrocorticosterone => 3alpha,21-Dihydroxy-5beta-pregnane-11,20-dione. Tetrahydrocorticosterone + NADP+ <=> 3alpha,21-Dihydroxy-5beta-pregnane-11,20-dione + NADPH + H+ (R04840, EC 1.1.1.146). Catalysed by corticosteroid 11-beta-dehydrogenase isozyme 1: HSD11B1, HSD11B1L.
11beta,21-Dihydroxy-5beta-pregnane-3,20-dione => Tetrahydrocorticosterone. Tetrahydrocorticosterone + NADP+ <=> 11beta,21-Dihydroxy-5beta-pregnane-3,20-dione + NADPH + H+ (R04838, EC 1.1.1.50). Catalysed by 3alpha-hydroxysteroid 3-dehydrogenase / chlordecone reductase: AKR1C4.

[Other genes on the map]
DHRS11 (79154): dehydrogenase/reductase 11 [K22970; EC 1.1.1.62, 1.1.1.270]

[Compounds on the reference map, across all species]
Cholesterol; Androstenedione; Progesterone; Estrone; Androsterone; Testosterone; 5alpha-Androstane-3,17-dione; Cortisol; Cortisone; Estradiol-17beta; 18-Hydroxycorticosterone; 17alpha-Hydroxyprogesterone; Dehydroepiandrosterone; Aldosterone; Pregnenolone; Corticosterone; 4-Methylpentanal; Estradiol-17alpha; Estrone 3-sulfate; 11-Deoxycorticosterone; 5alpha-Pregnane-3,20-dione; 5beta-Androstane-3,17-dione; Androstan-3alpha,17beta-diol; Dihydrotestosterone; 6beta-Hydroxy-17beta-estradiol; 20alpha-Hydroxy-4-pregnen-3-one; Androstenediol; Etiocholanolone; 17alpha,20alpha-Dihydroxypregn-4-en-3-one; Dehydroepiandrosterone sulfate; Testololactone; 17alpha-Hydroxypregnenolone; 16alpha-Hydroxydehydroepiandrosterone; 16alpha-Hydroxyandrost-4-ene-3,17-dione; Estriol; 11beta-Hydroxyandrost-4-ene-3,17-dione; Adrenosterone; 19-Hydroxyandrost-4-ene-3,17-dione; 7alpha-Hydroxytestosterone; 5beta-Dihydrotestosterone; 19-Hydroxytestosterone; 19-Oxotestosterone; 7alpha-Hydroxyandrost-4-ene-3,17-dione; 19-Oxoandrost-4-ene-3,17-dione; 2-Hydroxyestrone; 2-Methoxyestrone; 16alpha-Hydroxyestrone; 2-Hydroxyestradiol; 2-Methoxy-17beta-estradiol; 17alpha,21-Dihydroxy-5beta-pregnane-3,11,20-trione; Tetrahydrocortisone; Dihydrocortisol; Urocortisol; 11beta,21-Dihydroxy-3,20-oxo-5beta-pregnan-18-al; 3alpha,11beta,21-Trihydroxy-20-oxo-5beta-pregnan-18-al; 11beta,21-Dihydroxy-5beta-pregnane-3,20-dione; Tetrahydrocorticosterone; 21-Hydroxy-5beta-pregnane-3,11,20-trione; 3alpha,21-Dihydroxy-5beta-pregnane-11,20-dione; 5beta-Pregnane-3,20-dione; Pregnanolone; Cortolone; Cortol; 3alpha,20alpha,21-Trihydroxy-5beta-pregnan-11-one; Pregnanediol; 21-Hydroxypregnenolone; 17alpha,21-Dihydroxypregnenolone; 11-Deoxycortisol; 11beta,17alpha,21-Trihydroxypregnenolone; 11-Dehydrocorticosterone; 21-Deoxycortisol; 11beta-Hydroxyprogesterone; 17alpha,20alpha-Dihydroxycholesterol; 20alpha-Hydroxycholesterol; 20alpha,22beta-Dihydroxycholesterol; 22(R)-Hydroxycholesterol; Estradiol-17beta 3-glucuronide; 16-Glucuronide-estriol; Estradiol-17beta 3-sulfate; 2-Methoxyestrone 3-sulfate; 2-Methoxyestradiol-17beta 3-sulfate; 2-Methoxy-estradiol-17beta 3-glucuronide; 2-Methoxyestrone 3-glucuronide; Estrone glucuronide; Testosterone glucuronide; Androsterone glucuronide; Etiocholan-3alpha-ol-17-one 3-glucuronide; Allopregnanolone; Allotetrahydrodeoxycorticosterone; 7alpha-Hydroxypregnenolone; Aldosterone hemiacetal; 5alpha-Dihydrodeoxycorticosterone; 5alpha-Pregnan-20alpha-ol-3-one; 5alpha-Pregnane-3alpha,20alpha-diol; Cholesterol sulfate; 3beta-Hydroxypregn-5-en-20-one sulfate; 7alpha-Hydroxydehydroepiandrosterone; 11beta,17beta-Dihydroxy-4-androsten-3-one; 5alpha-Pregnan-17alpha-ol-3,20-dione; 5alpha-Pregnane-3alpha,17alpha-diol-20-one

[Modules complete in this genome]
Steroid hormone biosynthesis, cholesterol => pregnenolone => progesterone (M00107)
C21-Steroid hormone biosynthesis, progesterone => corticosterone/aldosterone (M00108)
C21-Steroid hormone biosynthesis, progesterone => cortisol/cortisone (M00109)
C19/C18-Steroid hormone biosynthesis, pregnenolone => androstenedione => estrone (M00110)
C19-Steroid hormone biosynthesis (androgen backdoor pathway), pregnenolone => androsterone => dihydrotestosterone (M00977)
C19-Steroid hormone biosynthesis, pregnenolone => testosterone => dihydrotestosterone (M00976)

[Network elements]
Cortisone reduction (N00309): Cortisone+NADPH -- HSD11B1 -> Cortisol+NADP+
Steroid hormone biosynthesis, progesterone to cortisol/cortisone (N00338): Progesterone -- CYP17A1 >> CYP21A2 >> CYP11B1/2 -> Cortisol -- HSD11B2 -> Cortisone
Steroid hormone biosynthesis, progesterone to aldosterone (N00339): Progesterone -- CYP21A2 >> CYP11B1 >> CYP11B2 -> Aldosterone
Steroid hormone biosynthesis, cholesterol to pregnenolone/progesterone (N00759): Cholesterol -- CYP11A1 -> Pregnenolone -- HSD3B1/2 -> Progesterone
Estrogen biosynthesis (N01540): [Androstenedione,T] -- CYP19A1 -> [E1,E2]
Testosterone biosynthesis (N01541): Pregnenolone -- CYP17A1 >> HSD3B1/2 -> Androstenedione -- (AKR1C3,HSD17B) -> T -- SRD5A -> DHT
Dihydrotestosterone biosynthesis (N01802): Pregnenolone -- CYP17A1 >> HSD3B1/2 >> SRD5A1 >> (HSD17B6,AKR1C2/4) >> (AKR1C3,HSD17B3) >> (AKR1C2,HSD17B6) -> DHT

[Drugs]
Phloroglucinol (JAN); Testolactone (USP/INN); Glycyrrhetinic acid (JAN); Finasteride (JAN/USP/INN); Ketoconazole (JP19/USP); Metyrapone (JP19/USP/INN); Mitotane (JAN/USP/INN); Aminoglutethimide (USP/INN); Anastrozole (JP19/USP/INN); Exemestane (JAN/USP/INN); Letrozole (JAN/USP/INN); Epristeride (JAN/USAN/INN); Trilostane (JAN/USAN); Flopropione (JP19/INN); Carbenoxolone sodium (JAN/USAN); Diammonium glycyrrhizinate (JAN); Dipotassium glycyrrhizinate (JAN); Fadrozole hydrochloride (USAN); Bexlosteride (USAN/INN); Plomestane (USAN/INN); Fadrozole hydrochloride hydrate (JAN); Liarozole fumarate (USAN); Liarozole hydrochloride (USAN); Vorozole (USAN/INN); Dutasteride (JAN/USP/INN); Epostane (USAN/INN); Idronoxil (USAN/INN); Izonsteride (USAN/INN); Monoammonium glycyrrhizinate (JAN); Metyrapone tartrate (USAN); Rogletimide (USAN/INN); Alfatradiol (INN); Formestane (INN); Carbenoxolone (INN); Fadrozole (INN); Polyphloroglucinol phosphate; Abiraterone acetate (JAN/USP); Irosustat (USAN/INN); Galeterone (USAN); Orteronel (JAN/USAN); Levoketoconazole (USAN/INN); Osilodrostat (USAN/INN); Osilodrostat phosphate (JAN/USAN); Lorundrostat (USAN/INN); Lorundrostat hydrobromide (USAN); Baxdrostat (JAN/USAN/INN); Clofutriben (USAN/INN); Linustedastat (USAN/INN); Opevesostat (USAN/INN); Opevesostat tosylate (USAN); Vicadrostat (USAN/INN); Emestedastat (USAN/INN)

[Related pathways]
Steroid biosynthesis

[References]
Penning TM et al. Human 3alpha-hydroxysteroid dehydrogenase isoforms (AKR1C1-AKR1C4) of the aldo-keto reductase superfamily: functional plasticity and tissue distribution reveals roles in the inactivation and formation of male and female sex hormones. Biochem J 351:67-77 (2000) doi:10.1042/bj3510067
Tomlinson JW and Stewart PM. Cortisol metabolism and the role of 11beta-hydroxysteroid dehydrogenase. Best Pract Res Clin Endocrinol Metab 15:61-78 (2001) doi:10.1053/beem.2000.0119
Higaki Y et al. Selective and potent inhibitors of human 20alpha-hydroxysteroid dehydrogenase (AKR1C1) that metabolizes neurosteroids derived from progesterone. Chem Biol Interact 143-144:503-13 (2003) doi:10.1016/S0009-2797(02)00206-5
Thomas JL et al. Structure/function relationships responsible for coenzyme specificity and the isomerase activity of human type 1 3 beta-hydroxysteroid dehydrogenase/isomerase. J Biol Chem 278:35483-90 (2003) doi:10.1074/jbc.M304752200
Cavigelli SA et al. Frequent serial fecal corticoid measures from rats reflect circadian and ovarian corticosterone rhythms. J Endocrinol 184:153-63 (2005) doi:10.1677/joe.1.05935
Holmes MC and Seckl JR. The role of 11beta-hydroxysteroid dehydrogenases in the brain. Mol Cell Endocrinol 248:9-14 (2006) doi:10.1016/j.mce.2005.12.002
Matsunaga T et al. Multiplicity of mammalian reductases for xenobiotic carbonyl compounds. Drug Metab Pharmacokinet 21:1-18 (2006) doi:10.2133/dmpk.21.1
Morris DJ et al. Endogenous inhibitors (GALFs) of 11beta-hydroxysteroid dehydrogenase isoforms 1 and 2: derivatives of adrenally produced corticosterone and cortisol. J Steroid Biochem Mol Biol 104:161-8 (2007) doi:10.1016/j.jsbmb.2007.03.020
Sanai M et al. Rat NAD+-dependent 3alpha-hydroxysteroid dehydrogenase (AKR1C17): a member of the aldo-keto reductase family highly expressed in kidney cytosol. Arch Biochem Biophys 464:122-9 (2007) doi:10.1016/j.abb.2007.04.003
Ghayee HK and Auchus RJ. Basic concepts and recent developments in human steroid hormone biosynthesis. Rev Endocr Metab Disord 8:289-300 (2007) doi:10.1007/s11154-007-9052-2
